N-glycosylase/DNA lyase
KEGG ortholog K03660
Symbol: OGG1
EC: 3.2.2.-, 4.2.99.18

Pathways:
Base excision repair (map03410)

Diseases:
Renal cell carcinoma (H00021)

Functional classification:
KEGG Orthology (KO) > Brite Hierarchies > Protein families: genetic information processing > DNA repair and recombination proteins
Enzymes > 4. Lyases > 4.2  Carbon-oxygen lyases > 4.2.99  Other carbon-oxygen lyases > 4.2.99.18  DNA-(apurinic or apyrimidinic site) lyase
DNA repair and recombination proteins > Eukaryotic type > SSBR (single strand breaks repair) > BER (base exicision repair) > DNA glycosylases

Genes in model organisms:
Homo sapiens (human): OGG1
Mus musculus (house mouse): Ogg1
Drosophila melanogaster (fruit fly): Ogg1
Saccharomyces cerevisiae (budding yeast): OGG1
Arabidopsis thaliana (thale cress): OGG1
Rattus norvegicus (rat): Ogg1
Danio rerio (zebrafish): ogg1

Cross-references:
COG: COG0122
GO: 0034039 0140078

References:
Boiteux S and Radicella JP. The human OGG1 gene: structure, functions, and its implication in the process of carcinogenesis. Arch Biochem Biophys 377:1-8 (2000) doi:10.1006/abbi.2000.1773
Dherin C et al. Repair of oxidative DNA damage in Drosophila melanogaster: identification and characterization of dOgg1, a second DNA glycosylase activity for 8-hydroxyguanine and formamidopyrimidines. Nucleic Acids Res 28:4583-92 (2000) doi:10.1093/nar/28.23.4583
